Pathway figure: Molecular pathomechanism of CRP-mediated damage in ischemic or hypoxemic tissue
Paper: C-Reactive Protein Triggers Cell Death in Ischemic Cells. Ahmed Sheriff, et al. Front Immunol. 2021;12:630430. PMC7934421, F1
Automatic matches of the figure's words to Homo sapiens gene names (unchecked): PC, CRP, FH, C4A, C3, C4B, C2

Caption: Molecular pathomechanism of CRP-mediated damage in ischemic or hypoxemic tissue. Inflammation or acute oxygen-deprivation happens for example in acute myocardial infarction (AMI), stroke, during COVID-19 related pneumonia, acute pancreatitis as well as during an acute Crohn's disease relapse. This leads to energy-depleted, hypoxic or even ischemic tissue. Cells within this tissue display a modified outer cell membrane: Phosphatidylcholine (PC) is converted into lyso-phosphatidylcholine (LPC) by phospholipase (sPLA2 IIa). Due to the lack of energy, this alteration cannot be reversed. CRP subsequently binds to LPC on anaerobic cells and recruits complement factors (C1q-C4), activating the classical complement pathway. These opsonized cells will be disposed by phagocytes, which in turn induce CRP synthesis by secretion of IL-6. CRP also binds Factor H, which inhibits the alternative complement pathway and actually protects healthy host cells from disposal (, , ). Although CRP is drawn pentameric, it should be noted that after binding to ischemic cells, the recruitment of C1q and particularly FH is potentially carried out by dissociated, monomeric CRP. Figure adapted from (). AMI, Acute Myocardial Infarction; CRP, C-reactive protein; C1q, Complement component 1q; C2-C4(a/b), Complement component 2-4(a/b); FH, Factor H; IL-6, Interleukin 6; LPC, Lysophosphatidylcholine; PC, Phosphatidylcholine; sPLA2 IIa secretory phospholipase A2 type IIa.
